S-adenosylmethioninamine biosynthesis in Clostridium botulinum (strain Kyoto / Type A2)

Class: Amine and polyamine biosynthesis

Sub-pathway: S-adenosylmethioninamine from S-adenosyl-L-methionine
Step 1 of 1: S-adenosylmethionine decarboxylase proenzyme, gene speH (CLM_3811), UniProt C1FM32, EC 4.1.1.50
  S-adenosyl-L-methionine + H(+) = S-adenosyl 3-(methylsulfanyl)propylamine + CO2 [RHEA:15981]
  Cofactors: pyruvate
  Evidence for the pathway: by sequence model
